1-deoxy-D-xylulose 5-phosphate biosynthesis in Rhodobacter capsulatus (Rhodopseudomonas capsulata)

Class: Metabolic intermediate biosynthesis

Sub-pathway: 1-deoxy-D-xylulose 5-phosphate from D-glyceraldehyde 3-phosphate and pyruvate
Step 1 of 1: 1-deoxy-D-xylulose-5-phosphate synthase, gene dxs, UniProt P26242, EC 2.2.1.7
  D-glyceraldehyde 3-phosphate + pyruvate + H(+) = 1-deoxy-D-xylulose 5-phosphate + CO2 [RHEA:12605]
  Cofactors: Mg(2+), thiamine diphosphate
  Function: Catalyzes the acyloin condensation reaction between C atoms 2 and 3 of pyruvate and glyceraldehyde 3-phosphate to yield 1-deoxy-D-xylulose-5-phosphate (DXP).
  Evidence for the pathway: by sequence model
